7-deoxyloganetic acid glucosyltransferase
Rhea reaction RHEA:39895

Enzyme classification: EC 2.4.1.323, 7-deoxyloganetic acid glucosyltransferase
Equation: 7-deoxyloganetate + UDP-alpha-D-glucose = 7-deoxyloganate + UDP + H(+)
Left side:
- 7-deoxyloganetate: CHEBI:76846; formula C10H13O4, charge -1; SMILES C[C@H]1CC[C@@H]2C(C(=O)[O-])=CO[C@@H](O)[C@@H]21
- UDP-alpha-D-glucose [UDP-α-D-glucose(2−)]: CHEBI:58885; formula C15H22N2O17P2, charge -2; SMILES O=c1ccn([C@@H]2O[C@H](COP(=O)([O-])OP(=O)([O-])O[C@H]3O[C@H](CO)[C@@H](O)[C@H](O)[C@H]3O)[C@@H](O)[C@H]2O)c(=O)[nH]1
Right side:
- 7-deoxyloganate: CHEBI:76844; formula C16H23O9, charge -1; SMILES C[C@H]1CC[C@@H]2C(C(=O)[O-])=CO[C@@H](O[C@@H]3O[C@H](CO)[C@@H](O)[C@H](O)[C@H]3O)[C@@H]21
- UDP [UDP(3−)]: CHEBI:58223; formula C9H11N2O12P2, charge -3; SMILES O=c1ccn([C@@H]2O[C@H](COP(=O)([O-])OP(=O)([O-])[O-])[C@@H](O)[C@H]2O)c(=O)[nH]1
- H(+) [hydron]: CHEBI:15378; formula H, charge 1; SMILES [H+]
Reaction SMILES (left to right): [H][C@]12[C@H](O)OC=C(C(=O)[O-])[C@@]1([H])CC[C@@H]2C.O=C1C=CN([C@@H]2O[C@H](COP(=O)([O-])OP(=O)([O-])O[C@H]3O[C@H](CO)[C@@H](O)[C@H](O)[C@H]3O)[C@@H](O)[C@H]2O)C(=O)N1>>[H][C@]12[C@H](O[C@@H]3O[C@H](CO)[C@@H](O)[C@H](O)[C@H]3O)OC=C(C(=O)[O-])[C@@]1([H])CC[C@@H]2C.O=C1C=CN([C@@H]2O[C@H](COP(=O)([O-])OP(=O)([O-])[O-])[C@@H](O)[C@H]2O)C(=O)N1.[H+]
Status: approved, chemically balanced.
Gene Ontology function: GO:0102970 7-deoxyloganetic acid glucosyltransferase activity
Cross-references: MetaCyc RXN-9372; KEGG R10834

Enzymes curated in Swiss-Prot (2 proteins, 1 organisms):
- Catharanthus roseus (Madagascar periwinkle) (Vinca rosea): UGT709C2, 7-deoxyloganetic acid glucosyltransferase (U3U992; experimental; PMID:24104568); 7DLGT, 7-deoxyloganetic acid glucosyl transferase (U5NH37; experimental; PMID:24104568, PMID:24710322)

Literature: PMID:24104568
